Biotin biosynthesis in Nitrosomonas europaea (strain ATCC 19718 / CIP 103999 / KCTC 2705 / NBRC 14298)

Class: Cofactor biosynthesis

Member: 8-amino-7-oxononanoate synthase, gene bioF (NE2299), UniProt Q81ZZ4, EC 2.3.1.47
  6-carboxyhexanoyl-[ACP] + L-alanine + H(+) = (8S)-8-amino-7-oxononanoate + holo-[ACP] + CO2 [RHEA:42288]
  Cofactors: pyridoxal 5'-phosphate
  Evidence for the pathway: by sequence model
Member: Pimeloyl-[acyl-carrier protein] methyl ester esterase, gene bioH (NE2298), UniProt Q82SL8, EC 3.1.1.85
  6-carboxyhexanoyl-[ACP] methyl ester + H2O = 6-carboxyhexanoyl-[ACP] + methanol + H(+) [RHEA:42700]
  Location: Cytoplasm
  Evidence for the pathway: by sequence model

Sub-pathway: biotin from 7,8-diaminononanoate
Step 2 of 2: Biotin synthase, gene bioB (NE2300), UniProt Q82SL7, EC 2.8.1.6
  (4R,5S)-dethiobiotin + (sulfur carrier)-SH + 2 reduced [2Fe-2S]-[ferredoxin] + 2 S-adenosyl-L-methionine = (sulfur carrier)-H + biotin + 2 5'-deoxyadenosine + 2 L-methionine + 2 oxidized [2Fe-2S]-[ferredoxin] [RHEA:22060]
  Cofactors: [4Fe-4S] cluster, [2Fe-2S] cluster
  Function: Catalyzes the conversion of dethiobiotin (DTB) to biotin by the insertion of a sulfur atom into dethiobiotin via a radical-based mechanism.
  Evidence for the pathway: by sequence model
